The Pilosulin (Pilosulin) Family (TC 1.C.51)
============================================

Transporter Classification Database family. Class 1: Channels/Pores; subclass 1.C: Pore-Forming Toxins (Proteins and Peptides). Superfamily: Cecropin Superfamily. 1 transport systems.

1.C.51.1.1  Pilosulin (Philosin I) (from MyrPI) Ants Philosin I of Myrmecia pilosula
  Substrates: ion
  Protein: Q07932 - M-myrmeciitoxin-Mp1 - Myrmecia pilosula (Jack jumper ant) (Australian jumper ant) - 1 TMS - Secreted
  Structures: 5X3L
  PMIDs: 7678752, 8866004, 15019477, 8605256, 9813247, 9701394, 15639237, 7508264